ARID3A (AT-rich interaction domain 3A)
Homo sapiens, TRRUST v2

Content: regulatory links found by sentence-based text mining and checked by hand

Activated targets (1):
- PML (PML nuclear body scaffold): PMID 22010578

Targets, direction not stated (5):
- CDK1 (cyclin dependent kinase 1): PMID 23659165
- RBL1 (RB transcriptional corepressor like 1): PMID 23659165
- CDC6 (cell division cycle 6): PMID 23659165
- CR2 (complement C3d receptor 2): PMID 19487031
- E2F1 (E2F transcription factor 1): PMID 23659165
